A compound

Properties:
* Formula: C15H27NO
* Exact mass: 237.2093
* Mol weight: 237.38

Reactions:
* this compound + NADPH + H+ <=> 2-Undecylpyrrole + NADP+ + H2O (R11663)
* Dodecanoic acid + Malonyl-CoA + Glycine <=> this compound + 2 H2O + 2 CO2 + CoA (R11664)
* this compound + NADH + H+ <=> 2-Undecylpyrrole + NAD+ + H2O (R11666)

Pathways:
* Prodigiosin biosynthesis (map00333)
* Metabolic pathways (map01100)
* Biosynthesis of secondary metabolites (map01110)

Modules:
* Undecylprodigiosin biosynthesis, L-proline => undecylprodigiosin (M00838)

The compound described above: 4-Keto-2-undecylpyrroline
KEGG compound C21573
Also called: 4-Keto-2-undecyl-4,5-dihydropyrrole

Cross-references:
* PubChem: 340076554
* ChEBI: 176929
